7-cyano-7-deazaguanine biosynthesis in Escherichia coli O45:K1 (strain S88 / ExPEC)

Class: Purine metabolism

Member: 7-cyano-7-deazaguanine synthase, gene queC (ECS88_0441), UniProt B7MDA3, EC 6.3.4.20
  7-carboxy-7-carbaguanine + NH4(+) + 2 ATP => 7-cyano-7-carbaguanine + 2 AMP + 2 diphosphate + 2 H(+) [RHEA:27982]
  7-carboxy-7-carbaguanine + ATP + H(+) => 7-carboxyadenylyl-7-carbaguanine + diphosphate [RHEA:85175]
  7-carboxyadenylyl-7-carbaguanine + NH4(+) => 7-amido-7-carbaguanine + AMP + 2 H(+) [RHEA:85179]
  7-amido-7-carbaguanine + ATP => 7-iminomethyladenylyl-7-carbaguanine + diphosphate [RHEA:85183]
  7-iminomethyladenylyl-7-carbaguanine => 7-cyano-7-carbaguanine + AMP + H(+) [RHEA:85187]
  Cofactors: Zn(2+)
  Evidence for the pathway: by sequence model
